Compound: 3-(Allyloxy)estra-1,3,5(10)-triene-16alpha,17beta-diol
KEGG compound C15254
Also called: 3-(2-Propenyloxy)estra-1,3,5(10)-triene-16alpha,17beta-diol; 3-Allyloxyestriol

[Properties]
  Formula: C21H28O3
  Exact mass: 328.2038
  Mol weight: 328.4452

[Cross-references]
  PubChem: 17396251
  ChEBI: 79756
  NIKKAJI: J2.792.177I
